Pathway: spermidine biosynthesis
Organism: Yersinia pseudotuberculosis serotype I (strain IP32953)

Class: Amine and polyamine biosynthesis

Sub-pathway: spermidine from putrescine
Step 1 of 1: Polyamine aminopropyltransferase, gene speE (YPTB0720), UniProt Q66EH3, EC 2.5.1.16
  S-adenosyl 3-(methylsulfanyl)propylamine + putrescine = S-methyl-5'-thioadenosine + spermidine + H(+) [RHEA:12721]
  Location: Cytoplasm
  Evidence for the pathway: by sequence model
